Differences in signaling pathway activation of mechanical ventilation with bleomycin
Serine/threonine kinase-protein kinase B and extracellular signal-regulated kinase regulate ventilator-induced pulmonary fibrosis after bleomycin-induced acute lung injury: a prospective, controlled animal experiment. Li-Fu Li, et al. Crit Care. 2008;12(4):R103-R103. PMC2575592, F9

Differences in signaling pathway activation of mechanical ventilation with bleomycin. The serine/threonine kinase/protein kinase B (Akt) and extracellular signal-regulated kinase (ERK) 1/2 pathways were involved in high-tidal-volume ventilation-augmented pulmonary fibrosis after bleomycin-induced acute lung injury, type III procollagen mRNA expression, microvascular permeability, and production of murine macrophage inflammatory protein-2 (MIP-2), but not 10 kDa IFNγ-inducible protein (IP-10) production.

Candidate Homo sapiens genes, from OCR of the figure and alias matching: CXCL10, MAPK3, MAPK1, AKT2, AKT1, AKT3
